Relations of Homo sapiens ARHGAP42 in Comparative Toxicogenomics Database, through Pathway Commons
Gene-to-gene relations here were derived automatically, often by joining two papers through a shared chemical. They need not mean that one gene acts on the other.

ARHGAP42 has its expression controlled by NOG [PMID 27188386].
ARHGAP42 is affected by (-)-epigallocatechin 3-gallate [PMID 22079256]; Aflatoxin B2 alpha [PMID 30157460]; CGP 52608 [PMID 28238834]; FR900359 [PMID 37730182]; N(alpha)-methyl-L-tryptophan [PMID 31054353]; aflatoxin B1 [PMID 20106945, 27153756, 30157460]; aristolochic acid A [PMID 33212167]; benzo[a]pyrene [PMID 20106945, 21632981, 27901495, 30157460]; benzo[a]pyrene diol epoxide I [PMID 19150397, 20382639]; benzo[e]pyrene [PMID 30157460]; bisphenol A [PMID 25181051, 29275510, 31601247, 32145629, 32387340]; butanal [PMID 26079696]; cadmium atom [PMID 35301059]; cyclosporin A [PMID 20106945, 25562108]; dorsomorphin [PMID 27188386]; entinostat [PMID 26272509, 27188386]; fulvestrant [PMID 31601247]; hydroquinone [PMID 31256213]; lead(0) [PMID 28903495]; leflunomide [PMID 28988120]; melphalan [PMID 22363485]; methapyrilene [PMID 30157460]; nickel sulfate [PMID 22714537]; paracetamol [PMID 21420995]; perfluorooctane-1-sulfonic acid [PMID 27153767].
ARHGAP42 is affected by phenylmercury acetate [PMID 26272509, 27188386]; potassium chromate [PMID 22079256]; silicon dioxide [PMID 25895662]; sunitinib [PMID 31533062]; urethane [PMID 28818685]; valproic acid [PMID 23179753, 25979313, 27188386, 29154799].
ARHGAP42 is in a complex with RORA.